thousand and one amino acid protein kinase
KEGG ortholog K04429
Symbol: TAO
EC: 2.7.11.1

[Pathways]
- MAPK signaling pathway (map04010)
- Cadherin signaling (map04519)

[Diseases]
- Developmental delay with neuropsychiatric disorders (H02685)

[Functional classification]
- KEGG Orthology (KO) > Brite Hierarchies > Protein families: metabolism > Protein kinases
- Enzymes > 2. Transferases > 2.7  Transferring phosphorus-containing groups > 2.7.11  Protein-serine/threonine kinases > 2.7.11.1  non-specific serine/threonine protein kinase
- Protein kinases > Serine/threonine kinases: STE group > STE20 family

[Genes in model organisms]
- Homo sapiens (human): TAOK3, TAOK1, TAOK2
- Mus musculus (house mouse): Taok1, Taok3, Taok2
- Drosophila melanogaster (fruit fly): Tao
- Rattus norvegicus (rat): Taok1, Taok3, Taok2
- Danio rerio (zebrafish): taok1a, taok2b, taok3b, taok2a, taok3a

[References]
- Chen Z et al. Isolation of the protein kinase TAO2 and identification of its mitogen-activated protein kinase/extracellular signal-regulated kinase kinase binding domain. J Biol Chem 274:28803-7 (1999) doi:10.1074/jbc.274.40.28803
